Cdk1 (cyclin-dependent kinase 1)
Rattus norvegicus, PhosphoSitePlus kinase-substrate dataset

Notation: residue and position, then seven residues on each side, with modifiable residues in lower case

Substrates (42):
- Aak1 (AP2 associated kinase 1): T388 LPIQPALtPRKRATV (in vitro, human kinase)
- App (amyloid beta precursor protein): T743 VEVDAAVtPEERHLS in APP_amyloid (in vitro)
- Bad (BCL2-associated agonist of cell death): S129 EGMEEELsPFRGRsR in Bcl-2_BAD (in vivo and in vitro)
- Cald1 (caldesmon 1): T468 SsPSASGtPNKETAG in Caldesmon (in vitro); S462 EKGSVFSsPSASGtP in Caldesmon (in vitro); S491 INEWLTksPDGNKsP in Caldesmon (in vitro); S497 ksPDGNKsPAPkPSD in Caldesmon (in vitro); S527 QSVDKVTsPTKV___ (in vitro); S249 KQTENAFsPSRSGGR in Caldesmon (in vitro)
- Canx (calnexin): S582 EDEILNRsPRNRKPR (in vitro, human kinase)
- Cebpb (CCAAT/enhancer binding protein beta): S64 HERAIDFsPYLEPLA (in vitro, mouse kinase)
- Clip1 (CAP-GLY domain containing linker protein 1): T286 KIGFPSTtPAKAKAA (in vivo and in vitro, human kinase)
- Dnm1l (dynamin 1-like): S635 PIPIMPAsPQKGHAV (in vitro, human kinase)
- Efhd2 (EF-hand domain family, member D2): S73 QGIGEPQsPSRRVFN (in vitro, human kinase)
- Gorasp1 (golgi reassembly stacking protein 1): S376 FEISFPDsPGSQAQV (in vitro, human kinase); T220 PSAsSPGtPAKtPQP (in vivo, human kinase); T224 SPGtPAKtPQPNAFP (in vivo, human kinase); S277 EQLPGPGsPGHGTAD (in vitro, human kinase)
- Gphn (gephyrin): S283 LSttPsEsPRAQAts (in vitro, human kinase)
- Grin1 (glutamate ionotropic receptor NMDA type subunit 1): S584 LYLLDRFsPFGRFKV in Lig_chan (in vivo and in vitro)
- Grin2a (glutamate ionotropic receptor NMDA type subunit 2A): S580 VFVFEYFsPVGYNRN in Lig_chan (in vivo and in vitro)
- Hmga1 (high mobility group AT-hook 1): T53 KEPSEVPtPKRPRGR (in vitro, human kinase); T78 KTRKVTTtPGRKPRG (in vitro, human kinase)
- Hnrnpk (heterogeneous nuclear ribonucleoprotein K): S216 ILDLISEsPIkGRAQ (in vitro, human kinase)
- Jun (Jun proto-oncogene, AP-1 transcription factor subunit): S63 KNSDLLtsPDVGLLK in Jun (in vitro, human kinase); S73 VGLLKLAsPELERLI in Jun (in vitro, human kinase); S246 PGETPPLsPIDMESQ (in vitro, human kinase)
- Junb (JunB proto-oncogene, AP-1 transcription factor subunit): S23 AAAGYGRsPGSLSLH in Jun (in vivo and in vitro, human kinase); S186 YTNLSSYsPASAPSG in Jun (in vivo and in vitro, human kinase); T150 LHKMNHVtPPNVSLG in Jun (in vivo and in vitro, human kinase)
- Lmna (lamin A/C): S22 QASStPLsPTRITRL (in vitro, human kinase); S392 ERLRLsPsPTsQRSR (in vitro, human kinase)
- Map2k1 (mitogen activated protein kinase kinase 1): T292 EtPPRPRtPGRPLsS in Pkinase (in vitro, human kinase); T286 VEGDAAEtPPRPRtP in Pkinase (in vitro, human kinase)
- Map7 (microtubule-associated protein 7): S231 sSATLLNsPDRARRL (in vitro, human kinase)
- Nme1 (NME/NM23 nucleoside diphosphate kinase 1): S120 GRNIIHGsDSVEsAE in NDK (in vitro, human kinase); T94 GRVMLGEtNPADskP in NDK (in vitro, human kinase)
- Nme2 (NME/NM23 nucleoside diphosphate kinase 2): T94 GRVMLGEtNPADskP in NDK (in vitro, human kinase); S120 GRNIIHGsDSVEsAE in NDK (in vitro, human kinase)
- Nolc1 (nucleolar and coiled-body phosphoprotein 1): T612 SKKVKLQtPNtFPKR (in vitro, human kinase); T615 VKLQtPNtFPKRKKG (in vitro, human kinase)
- Npm1 (nucleophosmin 1): T235 KQEKTPKtPkGPSsV (in vitro, human kinase); S70 EAMNyEGsPIKVTLA in Nucleoplasmin (in vitro, human kinase)
- Nucks1 (nuclear casein kinase and cyclin-dependent kinase substrate 1): S181 LKATVtPsPVkGKGk (in vitro, human kinase)
- Numa1 (nuclear mitotic apparatus protein 1): T2021 MAFSILNtPKKLGNS (in vitro, human kinase)
- Nup210 (nucleoporin 210): S1880 SPPSGLWsPAYASH_ (in vitro, human kinase)
- Pdia3 (protein disulfide isomerase family A, member 3): S456 GFPTIyFsPANKKLT in Thioredoxin (in vitro, human kinase)
- Pex14 (peroxisomal biogenesis factor 14): S232 NRRQFPPsPSAPKIP (in vivo, human kinase)
- Pklr (pyruvate kinase L/R): S113 ATESFATsPLSYRPV in PK (in vivo and in vitro)
- Plec (plectin): T4542 GGLIEPDtPGRVSLD in Plectin (in vitro, mouse kinase)
- Polr2a (RNA polymerase II subunit A): S1920 sPTYsPTsPKySPts in RNA_pol_Rpb1_R; RNA_pol_Rpb1_R (in vitro, human kinase); S1934 sPTYsPTsPKGSTYS (in vitro, human kinase)
- Ppp1ca (protein phosphatase 1 catalytic subunit alpha): T320 NPGGRPItPPRNSAK (in vitro, human kinase)
- Ppp1r12a (protein phosphatase 1, regulatory subunit 12A): S432 EEERKDEsPASWRLG (in vitro, human kinase); S473 GVIRSASsPRLSSSL (in vitro, human kinase); S601 AKTPPGSsPAGTQSS (in vitro, human kinase)
- Ranbp2 (RAN binding protein 2): S2126 HAsPLAssPVRKNLF (in vitro, human kinase)
- Rps6kb1 (ribosomal protein S6 kinase B1): S447 GsPRtPVsPVKFsPG (in vitro, human kinase); S441 sPRRFIGsPRtPVsP (in vitro, human kinase); S434 SFEPKIRsPRRFIGs (in vitro, human kinase); T444 RFIGsPRtPVsPVKF (in vitro, human kinase)
- Rtn4 (reticulon 4): S16 LVSSSTDsPPRPPPA (in vitro, human kinase)
- Stmn1 (stathmin 1): S38 SVPEFPLsPPKKkDL in Stathmin (in vitro, human kinase); S25 QAFELILsPRSKESV in Stathmin (in vitro, human kinase)
- Stmn2 (stathmin 2): S73 EAPRTLAsPKKkDLs in Stathmin (in vitro)
- U2af2 (U2 small nuclear RNA auxiliary factor 2): S79 EHGGLIRsPRHEKKK (in vitro, human kinase)
- Ugdh (UDP-glucose 6-dehydrogenase): T461 TIGFQIEtIGKKVSS (in vitro, human kinase)
- Vcpip1 (valosin containing protein interacting protein 1): S130 NYHCKLLsPILARYG in VCIP135_N (in vivo and in vitro)
